Complex: Synaptotagmin-sodium channel complex (Syt1-Scn2a-Scn1b)
Species: Rattus norvegicus
Database: CORUM
Description: The results imply that synaptotagmin can associate with voltage-gated ion channels dependent on and independently of SNARE protein interactions.
Functions: cation transmembrane transporter activity; cation transport; ion channel activity; exocytosis; response to stimulus; plasma membrane
Purification: anti bait coimmunoprecipitation
Reference: PMID 10737807

Subunits (3):
- Syt1 (synaptotagmin 1): Synaptotagmin-1
- Scn1b (sodium voltage-gated channel beta subunit 1): Sodium channel subunit beta-1
- Scn2a (sodium voltage-gated channel alpha subunit 2): Sodium channel protein type 2 subunit alpha
